caprutriene biosynthetic gene cluster from Capsella rubella (MIBiG BGC0002399)

Organism: Capsella rubella (NCBI taxon 81985)
Biosynthetic class: terpene
Locus: KB870807.1, positions 4991785-5003638. Evidence linking the locus to the compound: Heterologous expression
Annotation: completeness unknown, quality questionable.

Compounds
caprutriene

Genes, in cluster order
CARUB_v10016089mg (EOA32780.1; 600 aa, - strand): hypothetical protein. predicted role: biosynthetic; domains Terpene_synth_C, Terpene_synth
CARUB_v10016413mg (EOA33076.1; 357 aa, - strand): hypothetical protein. predicted role: biosynthetic, additional
CARUB_v10016237mg (EOA32912.1; 605 aa, - strand): hypothetical protein. predicted role: biosynthetic; domains Terpene_synth_C, Terpene_synth
CARUB_v10014047mg (EOA30900.1; 359 aa, - strand): hypothetical protein. predicted role: biosynthetic, additional

References: PMID 28673978, doi:10.1073/pnas.1705567114